curcumin 4'-O-beta-D-gentiobiosyl 4''-O-beta-D-glucoside (cpd24641) in ModelSEED biochemistry

formula C39H50O21, charge 0, mass 854.0; SMILES COc1cc(/C=C/C(O)=C/C(=O)/C=C/c2ccc(O[C@@H]3O[C@H](CO[C@@H]4O[C@H](CO)[C@@H](O)[C@H](O)[C@H]4O)[C@@H](O)[C@H](O)[C@H]3O)c(OC)c2)ccc1O[C@@H]1O[C@H](CO)[C@@H](O)[C@H](O)[C@H]1O; InChIKey ONUWIQDGPDCVOI-OFBQGYNZSA-N

MetaCyc CPD-6625

Formed in:
- Curcumin diglucoside + UDP-GLUCOSE <=> UDP + H+ + curcumin 4'-O-beta-D-gentiobiosyl 4''-O-beta-D-glucoside (rxn24234, EC 2.4.1.-)
- curcumin 4'-O-beta-D-gentiobioside + UDP-GLUCOSE => UDP + H+ + curcumin 4'-O-beta-D-gentiobiosyl 4''-O-beta-D-glucoside (rxn24236, EC 2.4.1.-)
- UDP-glucose + Curcumin diglucoside <=> UDP + H+ + curcumin 4'-O-beta-D-gentiobiosyl 4''-O-beta-D-glucoside (rxn37278, EC 2.4.1.-)
- UDP-glucose + curcumin 4'-O-beta-D-gentiobioside => UDP + H+ + curcumin 4'-O-beta-D-gentiobiosyl 4''-O-beta-D-glucoside (rxn37279, EC 2.4.1.-)
Consumed in:
- curcumin 4'-O-beta-D-gentiobiosyl 4''-O-beta-D-glucoside + UDP-GLUCOSE <=> UDP + H+ + curcumin 4',4''-O-beta-D-digentiobioside (rxn24238, EC 2.4.1.-)
- UDP-glucose + curcumin 4'-O-beta-D-gentiobiosyl 4''-O-beta-D-glucoside <=> UDP + H+ + curcumin 4',4''-O-beta-D-digentiobioside (rxn37280, EC 2.4.1.-)